Organism: Mus musculus
Source: CORUM 5.0

Subunits:
1. Dnajc5b
2. Hspa8
3. Sgta

Complex: Dnajc5b-Sgta-Hsc70 complex